Fatty acid biosynthesis     (heptadecenoic acid; c17:1) in Acinetobacter baumannii AYE
Subsystem of Curated model of A. baumannii AYE (BioModels MODEL2406250007), a genome-scale metabolic model of Acinetobacter baumannii AYE. It holds 1 reaction and 8 genes.

- 7 Malonyl-[acyl-carrier protein] + 13 NADPH + Propanoyl-ACP => 7 Acyl carrier protein + 7 CO2 + Heptadecenoyl-ACP + 13 NADP+ in the cytosol. HEPEACP, encoded by ABAYE_RS07935 or ABAYE_RS08850 or ABAYE_RS11380 or (ABAYE_RS14915 and ABAYE_RS16180 and ABAYE_RS14690 and ABAYE_RS12850 and ABAYE_RS08270).